Automatic matches of the figure's words to Homo sapiens gene names (unchecked): GNA11, GNA14, GNAQ, GNA15

Caption: β-arrestin-biased agonists. Ang II activates both the Gq and β-arrestin-mediated signaling pathways. β-arrestin-biased agonists preferentially activate the β-arrestin-mediated signaling pathway and may exhibit enhanced therapeutic effects for cardiovascular diseases.
Paper: Current Topics in Angiotensin II Type 1 Receptor Research: Focus on Inverse Agonism, Receptor Dimerization and Biased Agonism. Takanobu Takezako, et al. Pharmacol Res. ;123:40-50. PMC5567726, Figure 9
Pathway figure: Beta-arrestin-biased agonists
